EC 2.3.2.20: cyclo(L-leucyl-L-phenylalanyl) synthase

Reaction catalysed:
- L-phenylalanyl-tRNA(Phe) + L-leucyl-tRNA(Leu) = cyclo(L-phenylalanyl-L-leucyl) + tRNA(Phe) + tRNA(Leu) + H(+)
Comments:
- The reaction proceeds following a ping-pong mechanism forming a covalent intermediate between an active site serine and the L-phenylalanine residue.
- The protein, found in the bacterium Streptomyces noursei, also forms cyclo(L-phenylalanyl-L-phenylalanyl), cyclo(L-methionyl-L-phenylalanyl), cyclo(L-phenylalanyl-L-tyrosyl) and cyclo(L-methionyl-L-tyrosyl).
Class: Transferases (EC 2.-.-.-) > Acyltransferases (EC 2.3.-.-) > Aminoacyltransferases (EC 2.3.2.-)
Rhea reactions: L-phenylalanyl-tRNA(Phe) + L-leucyl-tRNA(Leu) = cyclo(L-phenylalanyl-L-leucyl) + tRNA(Phe) + tRNA(Leu) + H(+) (RHEA:50940)

Swiss-Prot proteins (1 in 1 organisms):
- Streptomyces noursei (Streptomyces albulus): albC (Q8GED7)
